Triosephosphate isomerase (gene TPIA, UniProt Q5GSM8, HMDBP13313); also called TIM, TPI, Triose-phosphate isomerase

Organism: Wolbachia endosymbiont strain TRS of Brugia malayi
EC: 5.3.1.1
Specific function: Involved in the gluconeogenesis. Catalyzes stereospecifically the conversion of dihydroxyacetone phosphate (DHAP) to D-glyceraldehyde-3-phosphate (G3P).
Domains: TIM (PF00121)

Reactions
Glyceraldehyde 3-phosphate = Dihydroxyacetone phosphate (experimental data; R01015)

Pathways
Biosynthesis of amino acids (map01230); Biosynthesis of secondary metabolites (map01110); Carbon metabolism (map01200); Fructose and mannose metabolism (map00051); gluconeogenesis; glycolysis; Glycolysis / Gluconeogenesis (map00010); Inositol phosphate metabolism (map00562); Microbial metabolism in diverse environments (map01120)

Gene Ontology
Biological process: gluconeogenesis; glycolysis
Cellular component: cytoplasm
Molecular function: triose-phosphate isomerase activity

References
PMID 15780005